Protein: CEBPA (CCAAT enhancer binding protein alpha)
Species: Homo sapiens
Database: PhosphoSitePlus regulatory sites
Protein type: DNA-binding; Transcription factor
UniProt: P49715

Modified sites with a known effect (11):
- S16 phosphorylation: AEPRPPMsSHLQSPP | function: molecular association, regulation | process: carcinogenesis, inhibited; cell differentiation, induced; transcription, induced | protein binding: C/EBP-alpha (induced) | PMID 37903757
- S21 phosphorylation: PMSSHLQsPPHAPSS | function: activity, induced; molecular association, regulation; protein conformation; activity, inhibited | process: cell differentiation, inhibited; cell differentiation, altered; transcription, inhibited; transcription, altered | other binding: DNA (disrupted) | PMID 14701740; 16446383; 16807249; 20101026; 26515730
- R35 monomethylation: SAAFGFPrGAGPAQP | process: cell cycle regulation; carcinogenesis, induced; cell growth, induced; transcription, inhibited | protein binding: HDAC3 (disrupted) | PMID 31015230
- R156 dimethylation: RVGAPALrPLVIKQE | process: cell cycle regulation; carcinogenesis, induced; cell growth, induced; transcription, inhibited | protein binding: HDAC3 (disrupted) | PMID 31015230
- K161 sumoylation: ALRPLVIkQEPREED | function: protein degradation | process: cell cycle regulation; cell differentiation, inhibited; cell growth, induced; transcription, inhibited | note: MORC2 overexpression | PMID 17671234; 30644437
- R165 monomethylation: LVIKQEPrEEDEAKQ | process: cell cycle regulation; carcinogenesis, induced; cell growth, induced; transcription, inhibited | protein binding: HDAC3 (disrupted) | PMID 31015230
- S190 phosphorylation: PPPPPPPsHPHPHPP | function: protein degradation; molecular association, regulation | process: carcinogenesis, inhibited; cell growth, inhibited; cell differentiation, induced; transcription, induced | protein binding: HDAC1 (disrupted); PSMD10 (induced) | PMID 29159818; 34245919
- K275 acetylation: GSGAGKAkKSVDKNS | function: protein stabilization; ubiquitination | process: apoptosis, induced | PMID 29535398
- K298 acetylation: RNNIAVRkSRDKAKQ | domain bZIP_2 | function: molecular association, regulation | process: cell differentiation, inhibited; transcription, inhibited | other binding: DNA (disrupted) | PMID 27005833
- K302 acetylation: AVRKSRDkAKQRNVE | domain bZIP_2 | function: molecular association, regulation | process: cell differentiation, inhibited; transcription, inhibited | other binding: DNA (disrupted) | PMID 27005833
- K326 acetylation: SDNDRLRkRVEQLSR | domain bZIP_2 | process: cell differentiation, inhibited | PMID 27005833
